Reaction: 1,2-Diacyl-sn-glycerol(16:0/20:4(5Z,8Z,11Z,14Z)) (MNXM1091516) + Phosphatidylcholine(16:0/16:0) (MNXM1093717) = 1-16:0-2-lysophosphatidylcholine (MNXM1091649) + Triacylglycerol (16:0/20:4(5Z,8Z,11Z,14Z)/16:0) (MNXM1094179)
Not balanced or not checked.
Compounds:
- 1,2-Diacyl-sn-glycerol(16:0/20:4(5Z,8Z,11Z,14Z)) (MNXM1091516; biggM:12dgr160204n6)
- Phosphatidylcholine(16:0/16:0) (MNXM1093717; biggM:pc160)
- 1-16:0-2-lysophosphatidylcholine (MNXM1091649; biggM:1agpc160)
- Triacylglycerol (16:0/20:4(5Z,8Z,11Z,14Z)/16:0) (MNXM1094179; biggM:tag160204n6160)

The same reaction in each source database:
- BiGG: 1-16:0-2-lysophosphatidylcholine + Triacylglycerol (16:0/20:4(5Z,8Z,11Z,14Z)/16:0) = Phosphatidylcholine(16:0/16:0) + 1,2-Diacyl-sn-glycerol(16:0/20:4(5Z,8Z,11Z,14Z))

Names: Phospholipid: diacylglycerol acyltransferase (16:0/20:4(5Z,8Z,11Z,14Z)/16:0)

Source identifiers: BiGG PLDAGAT_PALM_ARA_PALM_PC_2_c
MetaNetX MNXR161869
